Pathway: 3-deoxy-D-manno-octulosonate biosynthesis
Organism: Vibrio vulnificus (strain YJ016)

Class: Carbohydrate biosynthesis

Sub-pathway: 3-deoxy-D-manno-octulosonate from D-ribulose 5-phosphate
Step 2 of 3: 2-dehydro-3-deoxyphosphooctonate aldolase, gene kdsA (VV0935), UniProt Q7MMY2, EC 2.5.1.55
  D-arabinose 5-phosphate + phosphoenolpyruvate + H2O = 3-deoxy-alpha-D-manno-2-octulosonate-8-phosphate + phosphate [RHEA:14053]
  Location: Cytoplasm
  Evidence for the pathway: by sequence model
